Pathway: glycerol degradation via glycerol kinase pathway
Organism: Staphylococcus epidermidis (strain ATCC 12228 / FDA PCI 1200)

Class: Polyol metabolism

Sub-pathway: sn-glycerol 3-phosphate from glycerol
Step 1 of 1: Glycerol kinase, gene glpK (SE_0978), UniProt Q8CSS0, EC 2.7.1.30
  glycerol + ATP = sn-glycerol 3-phosphate + ADP + H(+) [RHEA:21644]
  Regulation: Activated by phosphorylation and inhibited by fructose 1,6-bisphosphate (FBP).
  Function: Key enzyme in the regulation of glycerol uptake and metabolism. Catalyzes the phosphorylation of glycerol to yield sn-glycerol 3-phosphate.
  Evidence for the pathway: by sequence model

Sub-pathway: glycerone phosphate from sn-glycerol 3-phosphate (aerobic route)
Step 1 of 1: Aerobic glycerol-3-phosphate dehydrogenase, gene glpD (SE_0979), UniProt Q8CPE6, EC 1.1.5.3
  a quinone + sn-glycerol 3-phosphate = dihydroxyacetone phosphate + a quinol [RHEA:18977]
  Cofactors: FAD
  Location: Cytoplasm
